Kinesin II motor complex
Organism: Caenorhabditis elegans
Complex Portal accession: CPX-1208
Assembly: Heterotrimer

Motor complex required for intraflagellar transport (IFT) responsible for the formation and maintenance of the cilia. Together with the kinesin motor protein osm-3, the complex moves along microtubules and is required for anterograde IFT along the middle segment of the sensory neuron cilia.

Properties: Interacts (via C-terminus) with klp-11 (via C-terminus) to form a heterodimer. Furthermore, the C-terminals of klp-20 and klp-11 interact to form of a coiled coil (stalk), and this interaction is necessary for association with kap-1, and kinesin II motor complex activity. It is unclear if the klp-11/klp-20 dimer exists in vivo or whether it is always in complex with kap-1. Molecular mass is approximately 287kDa.

Gene Ontology: kinesin II complex (GO:0016939); intraciliary anterograde transport (GO:0035720); microtubule-based movement (GO:0007018); microtubule binding (GO:0008017)

Components:
- kap-1 (UniProt G5EEE6), 1 copy
- klp-11 (UniProt Q19633), 1 copy
- klp-20 (Kinesin-like protein klp-20, UniProt Q965T6), 1 copy

Evidence: biological system reconstruction evidence based on inference from background scientific knowledge used in manual assertion (ECO:0005547)
References: PMID 21917588, PMID 20498083, PMID 20833139